Reaction: beta-amyrin (MNXM1077) + [Reduced NADPH---hemoprotein reductase] (MNXM728239) + O2 (MNXM735438) = [Oxidized NADPH---hemoprotein reductase] (MNXM729103) + daturadiol (MNXM745653) + H2O (WATER)
Not balanced or not checked.
Compounds:
- beta-amyrin (MNXM1077; chebi:10352), C30H50O, charge 0, SMILES CC1(C)CC[C@]2(C)CC[C@]3(C)C(=CC[C@@H]4[C@@]5(C)CC[C@H](O)C(C)(C)[C@@H]5CC[C@]43C)[C@@H]2C1
- [Reduced NADPH---hemoprotein reductase] (MNXM728239; keggC:C03024)
- O2 (MNXM735438; chebi:15379), O2, charge 0, SMILES O=O
- [Oxidized NADPH---hemoprotein reductase] (MNXM729103; keggC:C03161)
- daturadiol (MNXM745653; chebi:138955), C30H50O2, charge 0, SMILES CC1(C)CC[C@]2(C)CC[C@]3(C)C(=CC[C@@H]4[C@@]5(C)CC[C@H](O)C(C)(C)[C@@H]5[C@H](O)C[C@]43C)[C@@H]2C1
- H2O (WATER; mnx:WATER), H2O, charge 0, SMILES [H]O[H]

The same reaction in each source database:
- KEGG: beta-Amyrin + [Reduced NADPH---hemoprotein reductase] + Oxygen <=> Daturadiol + [Oxidized NADPH---hemoprotein reductase] + H2O

Names: beta-amyrin,[reduced NADPH---hemoprotein reductase]:oxygen oxidoreductase (daturadiol forming); beta-amyrin 6beta-monooxygenase
EC numbers: 1.14.14.64 (beta-amyrin 6beta-monooxygenase)
Source identifiers: KEGG R11976
MetaNetX MNXR163572
